# sarsapogenin 3beta-glucosyltransferase
EC 2.4.1.193
Class: Transferases > Glycosyltransferases > Hexosyltransferases
Systematic name: UDP-glucose:(25S)-5beta-spirostan-3beta-ol 3-O-beta-D-glucosyltransferase
Also called: uridine diphosphoglucose-sarsapogenin glucosyltransferase

[Reaction]
UDP-glucose + (25S)-5beta-spirostan-3beta-ol = UDP + (25S)-5beta-spirostan-3beta-ol 3-O-beta-D-glucoside

[Reactions in KEGG]
UDP-glucose + Sarsasapogenin <=> UDP + Asparagoside A (R04359)

[Substrates]
UDP-glucose; (25S)-5beta-spirostan-3beta-ol

[Products]
UDP; (25S)-5beta-spirostan-3beta-ol 3-O-beta-D-glucoside

[Comment]
Specific to 5beta-spirostanols. Involved in the biosynthesis of plant saponins. Not identical with EC 2.4.1.173 (sterol 3beta-glucosyltransferase) or EC 2.4.1.192 (nuatigenin 3beta-glucosyltransferase).

[History]
EC 2.4.1.193 created 1992

[References]
Paczkowski C and Wojciechowski ZA. The occurrence of UDPG-dependent glucosyltransferase specific for sarsasapogenin in Asparagus officinalis. Phytochemistry 27:2743-2747 (1988)
